MNXR149950: ergosta-5,7,24(28)-trien-3beta-ol,NADPH:oxygen oxidoreductase (22,23-dehydrogenating)

Reaction: ergosta-5,7,22,24(28)-tetraen-3beta-ol + NADP(+) + 2 H2O = 5-dehydroepisterol + H(+) + O2 + NADPH
Mass and charge balanced.
EC numbers: 1.14.19.41 (sterol 22-desaturase)

The same reaction in each source database:
- KEGG R07506 (ergosta-5,7,24(28)-trien-3beta-ol,NADPH:oxygen oxidoreductase (22,23-dehydrogenating)): 5-Dehydroepisterol + NADPH + H+ + Oxygen <=> Ergosta-5,7,22,24(28)-tetraen-3beta-ol + NADP+ + 2 H2O
- Rhea 33467: 5-dehydroepisterol + NADPH + O2 + H(+) = ergosta-5,7,22,24(28)-tetraen-3beta-ol + NADP(+) + 2 H2O
- ModelSEED rxn12919 (RXN3O-227.c; C-22 sterol desaturase (NADP); Cytochrome P450 61): NADPH + O2 + H+ + 5,7,24(28)-Ergostatrienol = 2 H2O + NADP + 5,7,22,24(28)-Ergostatetraenol
- ModelSEED rxn33353 (RXN3O-227; C-22 sterol desaturase (NADP); Cytochrome P450 61; rxn1471_p): NADPH + O2 + H+ + 5,7,24(28)-Ergostatrienol = 2 H2O + NADP + 5,7,22,24(28)-Ergostatetraenol
- ModelSEED rxn33356 (RXN3O-227; C-22 sterol desaturase (NADP); Cytochrome P450 61; rxn1471_v): NADPH + O2 + H+ + 5,7,24(28)-Ergostatrienol = 2 H2O + NADP + 5,7,22,24(28)-Ergostatetraenol
